KEGG pathway analysis: (A) PI3K-AKT signaling pathway and (B) MAPK signaling pathway
Integrating network pharmacology with molecular docking to rationalize the ethnomedicinal use of Alchornea laxiflora (Benth.) Pax & K. Hoffm. for efficient treatment of depression. Nem Kumar Jain, et al. Front Pharmacol. 2024;15(NA). PMC10949534, F10

KEGG pathway analysis: (A) PI3K-AKT signaling pathway and (B) MAPK signaling pathway. The red colored star depicts potential antidepressant targets of A. laxiflora

Text mining of the figure suggests these Homo sapiens genes: TSC2, ENG, MTOR, SYK, CD19, CD37, RBL2, PTEN, BAD, MYB, SRF, MAX, FLNA, TH, TRADD, APP, FAS, DAXX, MEF2C, TAB2, NLK
